Prrg2 (MGI:MGI:1929596)
GO-CAM causal activity model. Organism: Mus musculus.

Annotated activities:
- Prrg2 has no recorded biological process [GO_REF:0000015]
- Prrg2 has protein binding [PMID 11042109]
Other statements:
- Prrg2 (located in membrane) [PMID 11042109]